Ortholog: signal recognition particle subunit SRP9
KEGG ortholog K03109
Symbol: SRP9

## Pathways
* Protein export (map03060)

## Functional classification
* KEGG Orthology (KO) > Brite Hierarchies > Protein families: signaling and cellular processes > Secretion system
* Secretion system > Sec (secretion) system > Eukaryotic Sec-SRP protein

## Genes in model organisms
* Homo sapiens (human): SRP9
* Mus musculus (house mouse): Srp9
* Drosophila melanogaster (fruit fly): Srp9
* Caenorhabditis elegans (nematode): ZK512.4
* Arabidopsis thaliana (thale cress): AT3G49100
* Rattus norvegicus (rat): Srp9
* Danio rerio (zebrafish): srp9
* Oryza sativa japonica (Japanese rice): 4340680

## Cross-references
* TC: 3.A.5.9

## References
* Pool MR. Getting to the membrane: how is co-translational protein targeting to the endoplasmic reticulum regulated? Biochem Soc Trans 31:1232-7 (2003) doi:10.1042/bst0311232
* Bovia F et al. The heterodimeric subunit SRP9/14 of the signal recognition particle functions as permuted single polypeptide chain. Nucleic Acids Res 22:2028-35 (1994) PMID:7518078
